MNXR204611: reaction in the MetaNetX namespace

Reaction: O-2,6-dimethylheptanoyl-(R)-carnitine (MNXM1103756) + CoA (MNXM727276) = 2,6-dimethylheptanoyl-CoA (MNXM1104111) + (S)-carnitine (MNXM1105736)
Mass and charge balanced.

The same reaction in each source database:
- VMH DMHPTCRNCPT1: L-Carnitine + 2,6 dimethylheptanoyl-CoA => Coenzyme A + 2,6 dimethylheptanoyl carnitine
- VMH DMHPTCRNCPT2: Coenzyme A + 2,6 dimethylheptanoyl carnitine => L-Carnitine + 2,6 dimethylheptanoyl-CoA
